Organism: Bos taurus
Type: enzyme
Specific function: Promotes matrix assembly.

## Associated metabolites
Chondroitin; Dermatan

Protein: Cysteine-rich secretory protein LCCL domain-containing 2 (gene CRISPLD2, UniProt A6QLZ7, BMDBP01575)